Curated chemical-gene interactions, Comparative Toxicogenomics Database
Organism: organism not stated

Interactions in context:
- CAT protein inhibits the reaction [the compound results in increased expression of NQO1 protein] (PMID 19785463)
- the compound inhibits the reaction [KEAP1 protein binds to NFE2L2 protein] (PMID 15302862)
- the compound affects the localization of and affects the activity of NFE2L2 protein (PMID 15302862)

Compound: 1,2-dithiol-3-thione (MeSH C049325)
